Organism: Kosmotoga olearia (strain ATCC BAA-1733 / DSM 21960 / TBF 19.5.1)

Sub-pathway: 7,8-dihydroneopterin triphosphate from GTP
Step 1 of 1: GTP cyclohydrolase FolE2, gene folE2 (Kole_1468), UniProt C5CEC0, EC 3.5.4.16
  GTP + H2O = 7,8-dihydroneopterin 3'-triphosphate + formate + H(+) [RHEA:17473]
  Evidence for the pathway: by sequence model

Pathway: 7,8-dihydroneopterin triphosphate biosynthesis (cofactor biosynthesis) in Kosmotoga olearia (strain ATCC BAA-1733 / DSM 21960 / TBF 19.5.1).
